Vps29-Vps35-Vps26a complex
Organism: Mus musculus
Source: CORUM 5.0

Subunits:
- Vps26a
- Vps29
- Vps35